Pathway figure: Regulating Polyamine Metabolism by miRNAs in Diabetic Cardiomyopathy
Paper: Regulating Polyamine Metabolism by miRNAs in Diabetic Cardiomyopathy. Tyler N. Kambis, et al. Curr Diab Rep. 2021;21(12):52. PMC8668854, F1

Caption: The intracellular polyamine metabolic pathway. The primary polyamine metabolic pathway occurs in the cytoplasm of all cells and involves the formation of polyamines (putrescine, spermidine, and spermine) from ornithine through ornithine decarboxylase enzyme. The intracellular source of ornithine is from the urea cycle in the liver. S-adenosylmethionine metabolism is a parallel pathway that contributes to synthesis of polyamines. This is a part of the methionine cycle which occurs in the cytoplasm of all cells, including cardiomyocytes. Figure created using BioRender
